SLC38A3 (solute carrier family 38, member 3)
Signalling relations curated in SPIKE. Organism: Homo sapiens.

- Interacts with: SMYD3 (Y2H) [PMID 14667819]; BLOC1S1 (Y2H) [PMID 14667819]; COPS6 (Y2H) [PMID 14667819]; SETDB1 (IP) [PMID 16169070]; DCTN3 (Y2H) [PMID 14667819]; MTREX (Y2H) [PMID 14667819]; CCDC88B (Y2H) [PMID 14667819]; PIK3R4 (Y2H) [PMID 14667819]; MCRS1 (Y2H) [PMID 14667819]; RPS6KC1 (Y2H) [PMID 14667819]; ZDHHC7 (Y2H) [PMID 14667819]